Pathway figure: Meta-Organismal Nutrient Metabolism as a Basis of Cardiovascular Disease
Paper: Meta-Organismal Nutrient Metabolism as a Basis of Cardiovascular Disease. J. Mark Brown, et al. Curr Opin Lipidol. ;25(1):48-53. PMC4018574, FIGURE 1

Caption: Once ingested by the host, both the choline component of phosphatidylcholine (lecithin) and l-carnitine can be metabolized by gut microbiota to generate trimethylamine (TMA). The resulting bacterial metabolite TMA can then be converted to trimethylamine-N-oxide (TMAO) by the flavin monooxygenase family of enzymes (FMOs) in the host's liver. Elevated circulating TMAO levels are associated with increased risk of incident major adverse cardiovascular events including heart attack, stroke, and death in humans. Studies in mice have demonstrated that TMAO promotes atherosclerosis by dually increasing foam cell formation in the artery wall and decreasing reverse cholesterol transport. Collectively, this sequential nutrient metabolism pathway represents a new pathway for cardiovascular disease drug discovery efforts.
